ITGAL+ITGB2 complex

Organism: Homo sapiens

Subunits:
Integrin alpha-L (ITGAL, UniProt P20701). Integrin alpha-L/beta-2 is a receptor for ICAM1, ICAM2, ICAM3 and ICAM4. It is involved in a variety of immune phenomena including leukocyte-endothelial cell interaction, cytotoxic T-cell mediated killing, and antibody dependent killing by granulocytes and monocytes
Integrin beta-2 (ITGB2, UniProt P05107). Integrin alpha-L/beta-2 is a receptor for ICAM1, ICAM2, ICAM3 and ICAM4. Integrins alpha-M/beta-2 and alpha-X/beta-2 are receptors for the iC3b fragment of the third complement component and for fibrinogen. Integrin alpha-X/beta-2 recognizes the sequence G-P-R in fibrinogen alpha-chain. Integrin alpha-M/beta-2 recognizes P1 and P2 peptides of fibrinogen gamma chain. Integrin alpha-M/beta-2 is also a receptor for factor X. Integrin alpha- D/beta-2 is a receptor for ICAM3 and VCAM1

Reactions it takes part in:
CD3 complex + TCR complex + T-cell surface glycoprotein CD3 zeta chain (CD247) => ITGAL+ITGB2 complex